STK25
Organism: Homo sapiens
Identifier: O00506
Protein name: Serine/threonine-protein kinase 25

Regulation collected from pathway and interaction resources:
- STK26 (Serine/threonine-protein kinase 26) acts on STK25 [HINT, RLIMS-P; PMID 18782753, 32707033, 33961781, 35271311, 15037601]
- STK25 (Serine/threonine-protein kinase 25) acts on STK25 [HINT, HPRD, HPRD-phos, dbPTM, iPTMnet; PMID 15037601, 17657516, 18452278, 19369195]
- PTPN13 (Tyrosine-protein phosphatase non-receptor type 13) inhibits STK25 [SIGNOR; PMID 17657516]
- Phosphorylation at Thr174 by STK25 [HPRD, KEA, PhosphoSite; PMID 15037601, 18452278]
- Binding partners, no direction known: CAB39 [HINT, IntAct; PMID 21423148, 24746913, 33961781]; IKBKG [InnateDB, Lit-BM-17; PMID 20098747]; STK24 [HINT, IntAct, SPIKE; PMID 17353931, 18782753, 32707033, 33961781, 35271311, 17145710]; STRN [HINT, IntAct; PMID 18782753, 32707033, 33961781, 35271311]; TRIM27 [HINT, IntAct; PMID 26871637, 25416956]

Intercellular roles and location: intracellular, receptor